The Nuclear Pore Complex Biogenesis (NPC-B) Family (TC 9.A.34)
============================================================

Transporter Classification Database family. Class 9: Incompletely Characterized Transport Systems; subclass 9.A: Recognized transporters of unknown biochemical mechanism. 12 transport systems.

9.A.34.1.1  The nuclear export protein complex, Brr6-Brl1-Apq12 (de Bruyn Kops and Guthrie 2001). Apq12 may be involved in the regulation of lipid homeostasis in the endoplasmic reticulum, thereby impacting nuclear pore complex biogenesis and localization, and nucleocytoplasmic mRNA transport (Lone et al. 2015). Brr6 and the C-terminal 140 aas of Brl1 are homologous. An amphipathic helix in Brl1 is required for nuclear pore complex biogenesis in S. cerevisiae (Kralt et al. 2022).
  Example: The nuclear export complex of Saccharomycer cerevisiae Brr6, nuclear export protein of 197 aas and 2 TMSs Brl1, nuclear envelop/ER protein of 471 aas and 2-3 TMSs Apq12, nuclear membrane organization protein of 138 aas and 3-4 TMSs
  Substrates: messenger RNA
  Proteins: BRR6 (P53062) - Nucleus export protein BRR6 - Saccharomyces cerevisiae (strain ATCC 204508 / S288c) (Baker's yeast) - 2 TMS - Nucleus membrane / Multi-pass membrane protein; BRL1 (P38770) - Nucleus export protein BRL1 - Saccharomyces cerevisiae (strain ATCC 204508 / S288c) (Baker's yeast) - 2 TMS; APQ12 (P40532) - Nuclear membrane organization protein APQ12 - Saccharomyces cerevisiae (strain ATCC 204508 / S288c) (Baker's yeast) - 3 TMS - Nucleus membrane / Multi-pass membrane protein

9.A.34.1.2  Uncharacterized protein of 497 aas and 2 TMSs
  Example: UP of Monosporascus sp. 5C6A
  Protein: RYP71317.1 - hypothetical protein DL771_004894 - Monosporascus sp. 5C6A - 2 TMS

9.A.34.1.3  Uncharacterized protein of 184 aas and 2 TMSs.
  Example: UP of Chondrus crispus (carragheen)
  Protein: XP_005715128.1 - unnamed protein product - Chondrus crispus - 1 TMS

9.A.34.1.4  Uncharacterized protein of 474 aas and 2 TMSs.
  Example: UP of Microthyrium microscopicum
  Protein: KAF2663846.1 - hypothetical protein BT63DRAFT_430102 - Microthyrium microscopicum - 1 TMS

9.A.34.1.5  Uncharacterized protein of 429 aas and 2 TMSs.
  Example: UP of Theileria orientalis
  Protein: PVC50182.1 - hypothetical protein MACK_00004476 - Theileria orientalis - 2 TMS

9.A.34.1.6  Uncharacterized protein of 431 aas and 3 TMSs
  Example: UP of Paramecium tetraurelia (macronuclear)
  Protein: XP_001443013.1 - hypothetical protein (macronuclear) - Paramecium tetraurelia strain d4-2 - 3 TMS

9.A.34.1.7  Di-sulfide bridge nucleocytoplasmic transport domain-containing protein of 453 aas and 2 or 3 TMSs.
  Example: Transport domain-containing protein of Auriculariopsis ampla
  Protein: TRM55629.1 - Di-sulfide bridge nucleocytoplasmic transport domain-containing protein - Auriculariopsis ampla - 2 TMS

9.A.34.1.8  Uncharacterized protein of 167 aas and 2 TMSs.
  Example: UP of Tritrichomonas foetus
  Protein: OHT03699.1 - hypothetical protein TRFO_28834 - Tritrichomonas foetus - 2 TMS

9.A.34.1.9  Uncharacterized protein of 178 aas and 2 TMSs.
  Example: UP of Tieghemostelium lacteum
  Protein: KYQ92268.1 - hypothetical protein DLAC_07116 - Tieghemostelium lacteum - 2 TMS

9.A.34.1.10  Uncharacterized protein of 955 aas and 2 TMSs.
  Example: UP of Postia placenta
  Protein: EED84750.1 - predicted protein - Postia placenta Mad-698-R - 3 TMS

9.A.34.1.11  Uncharacterized protein of 225 aas and 2 TMSs
  Example: UP of Paenibacillus sp. (symbiont metagenome)
  Protein: MBM6385111.1 - hypothetical protein JSY10_14165 - Paenibacillus sp. - 2 TMS

9.A.34.1.12  
  Protein: XP_028866094.1